CACNA1G
Type: protein
Organism: Homo sapiens
Identifier: O43497
Protein name: Voltage-dependent T-type calcium channel subunit alpha-1G

Curated causal relations that act on it:
SP1 (Transcription factor Sp1) increases the expression of CACNA1G by transcriptional regulation.
  Evidence (PMID 23868804; Mus musculus): Consistent with this, Sp1 over-expression enhanced promoter activity while siRNA-mediated Sp1 silencing significantly decreased the level of CaV 3.1 protein and reduced the amplitude of whole-cell T-type Ca(2+) currents expressed in the N1E-115 cells. These results provide new insights into the molecular mechanisms that control CaV 3.1 channel expression.